SFH5, Sfh5p (Saccharomyces cerevisiae S288c)
============================================

Lipid-related gene in the LIPID MAPS Proteome Database (LMP007005). Gene ID 853296. UniProt P47008.

Synonyms: -
Alternate names: Sfh5p
Function: Non-classical phosphatidylinositol (PtdIns) transfer protein (PITP), which exhibits PtdIns-binding/transfer activity in the absence of detectable PtdCho-binding/transfer activity. Regulates PtdIns(4,5)P2 homeostasis at the plasma membrane. {ECO:0000269 PubMed:10848624, ECO:0000269 PubMed:12869188, ECO:0000269 PubMed:16709158}.
Similarity: Belongs to the SFH5 family. {ECO:0000305}.
Similarity: Contains 1 CRAL-TRIO domain. {ECO:0000255 PROSITE- ProRule:PRU00056}.
Subcellular Location: Cytoplasm. Endoplasmic reticulum membrane; Peripheral membrane protein. Microsome membrane; Peripheral membrane protein.
GO function: phosphatidylinositol transporter activity (IDA)
GO process: Golgi to plasma membrane protein transport (IGI); phosphatidylinositol metabolic process (IGI); phospholipid transport (IDA); regulation of establishment of cell polarity (IGI); regulation of exocytosis (IGI)
GO component: cell periphery (IDA); cortical endoplasmic reticulum (IDA); cytosol (IDA); plasma membrane (IDA)
Domains: CRAL-TRIO domain; CRAL/TRIO, N-terminal domain